Caption: Roles of let-7 in oxLDL induced VSMCs and ECs apoptosis, proliferation, migration and autophagy. OxLDL induces EC apoptosis via let-7c and subsequent Bcl-xl and Caspase-3. In oxLDL treated VSMCs, oxLDL suppresses let-7g expression via LOX-1/Ca2+/PKC/OTC-1 signaling pathway, the let-7g then targets on Beclin-1, LC3-II (LC3-I), Atg5, Caspase-3, Bax, Bcl-2, and Bcl-xl, and regulates the proliferation, migration, autophagy and apoptosis of VSMC.
Paper: Let-7 in Cardiovascular Diseases, Heart Development and Cardiovascular Differentiation from Stem Cells. Mei-Hua Bao, et al. Int J Mol Sci. 2013 Nov;14(11):23086-23102. PMC3856107, Figure 4
Pathway figure: Roles of let-7 in oxLDL induced VSMCs and ECs apoptosis, proliferation, migration and autophagy
